Reaction: acetyl-CoA (MNXM1104266) + Minovincinine (MNXM1371977) = Echitovenine (MNXM1364831) + CoA (MNXM727276)
Mass and charge balanced.
Compounds:
- acetyl-CoA (MNXM1104266; chebi:57288), C23H34N7O17P3S, charge -4, SMILES CC(=O)SCCNC(=O)CCNC(=O)[C@H](O)C(C)(C)COP(=O)([O-])OP(=O)([O-])OC[C@H]1O[C@@H](N2C=NC3=C2N=CN=C3N)[C@H](O)[C@@H]1OP(=O)([O-])[O-]
- Minovincinine (MNXM1371977; seedM:cpd08587), C21H27N2O3, charge 1, SMILES COC(=O)C1C[C@]2(C(C)O)CCC[NH+]3CC[C@@]4(C5=CC=CC=C5N=C14)[C@@H]32
- Echitovenine (MNXM1364831; seedM:cpd08588), C23H29N2O4, charge 1, SMILES COC(=O)C1C[C@]2(C(C)OC(C)=O)CCC[NH+]3CC[C@@]4(C5=CC=CC=C5N=C14)[C@@H]32
- CoA (MNXM727276; chebi:57287), C21H32N7O16P3S, charge -4, SMILES CC(C)(COP(=O)([O-])OP(=O)([O-])OC[C@H]1O[C@@H](N2C=NC3=C2N=CN=C3N)[C@H](O)[C@@H]1OP(=O)([O-])[O-])[C@@H](O)C(=O)NCCC(=O)NCCS

The same reaction in each source database:
- ModelSEED: Acetyl-CoA + Minovincinine = CoA + Echitovenine

Names: R05870

Source identifiers: ModelSEED rxn04101
MetaNetX MNXR195900
